Organism: Arabidopsis thaliana
Source: ATRM (Arabidopsis Transcriptional Regulatory Map)

Activated targets (3):
- WUS (AT2G17950), Homeodomain-like superfamily protein: PMID 18804438
- WOX5 (AT3G11260), WUSCHEL related homeobox 5: PMID 18804438
- WOX2 (AT5G59340), WUSCHEL related homeobox 2: PMID 18539115

Regulon: WOX8 regulon
Regulator gene: AT5G45980, WUSCHEL related homeobox 8
